MNXR163329: Beta ketoacyl ACP synthase III

Reaction: Acetoacetyl acyl carrier protein + CO2 + CoA = Malonyl acyl carrier protein + acetyl-CoA
Not balanced or not checked.
Compounds:
- Acetoacetyl acyl carrier protein (MNXM1092491; biggM:aaacp)
- CO2 (MNXM13; chebi:16526), CO2, charge 0, SMILES O=C=O
- CoA (MNXM727276; chebi:57287), C21H32N7O16P3S, charge -4, SMILES CC(C)(COP(=O)([O-])OP(=O)([O-])OC[C@H]1O[C@@H](N2C=NC3=C2N=CN=C3N)[C@H](O)[C@@H]1OP(=O)([O-])[O-])[C@@H](O)C(=O)NCCC(=O)NCCS
- Malonyl acyl carrier protein (MNXM1093341; biggM:malacp)
- acetyl-CoA (MNXM1104266; chebi:57288), C23H34N7O17P3S, charge -4, SMILES CC(=O)SCCNC(=O)CCNC(=O)[C@H](O)C(C)(C)COP(=O)([O-])OP(=O)([O-])OC[C@H]1O[C@@H](N2C=NC3=C2N=CN=C3N)[C@H](O)[C@@H]1OP(=O)([O-])[O-]

The same reaction in each source database:
- BiGG kaasIII (Beta ketoacyl ACP synthase III): CO2 CO2 + Coenzyme A + Acetoacetyl acyl carrier protein = Acetyl-CoA + H+ + Malonyl acyl carrier protein
